Desonide Drug Metabolism Action Pathway (SMP0143675)

Organism: Homo sapiens
Category: Metabolite Pathway / Drug Action

Compounds and other labels in the diagram:
Desonide